Possible Homo sapiens genes, matched automatically to the figure's text: CCR1, LYST, PAM, LRIT1, SHCBP1, MCL1

Caption: Diagrammatic explanation for response and role of phenolic compounds in plants growing under abiotic stress conditions. ROS (reactive oxygen species); PAL (phenylalanine ammonia lyase); CHS (chalcone synthase); CHI (chalcone isomerase); C4H (cinnamate 4-hydroxylase); 4CL (4-coumarate: CoA ligase); F3H (flavanone3-hydroxylase); F3′H (flavonoid 3′-hydroxylase); F3′5′H (flavonoid 3′5′-hydroxylase); FLS (flavonol synthase); FNS (flavone synthase) UFGT (UDP flavonoid glycosyltransferase); IFS (isoflavone synthase); IFR (isoflavone reductase); DFR (dihydroflavonol 4-reductase); ANS (anthocyanidin synthase).
Paper: Response of Phenylpropanoid Pathway and the Role of Polyphenols in Plants under Abiotic Stress. Anket Sharma, et al. Molecules. 2019 Jul;24(13):2452. PMC6651195, F2
Pathway figure: Diagrammatic explanation for response and role of phenolic compounds in plants growing under abiotic stress conditions
